Type: protein
Organism: Homo sapiens

Targets:
1. [this protein] up-regulates T-reg_differentiation (phenotype) (indirect). PMID 15785758
2. [this protein] increases the expression of CCL5 by transcriptional regulation. PMID 38339310
3. [this protein] increases the expression of CD274 by transcriptional regulation. PMID 38339310
4. [this protein] increases the expression of IL10 by transcriptional regulation (indirect). PMID 24315995

Regulator: FOXP3
Identifier: Q9BZS1
Protein name: Forkhead box protein P3